Caption: Schematic overview of the aromatic compound degradation metabolic pathway in C. glutamicum for MA biosynthesis. G6P, glucose-6- phosphate; PPP, pentose phosphate pathway; PYR, pyruvate; PEP, phosphoenolpyruvate; E4P, erythrose4-phosphate; DAHP, 3-deoxy-D-arabinoheptulosonate-7-phosphate; DHS, 3-dehydroshikimate; SHK, shikimic acid; Phe, phenylalanine; Tyr, tyrosine; Trp, tryptophan; CHR, chorismate; 4-HBA, 4-hydroxybenzoate; IC, isochorismate; 2,3-DHB, 2,3 dihydroxybenzoate; SA, salicylate; PCA, protocatechuate; CA, catechol; MA, muconic acid. DAHPS, DAHP synthase; DHQS, DHQ synthase; DHQD, DHQ dehydratase; SDH, shikimate dehydrogenase; SK, shikimate kinase; EPSP-S, 5-enolpyruvylshikimate-3-phosphate synthase; CS, chorismate synthase; DHSD, DHS dehydratase; PCA-DC, protocatechuate decarboxylase; CDO, catechol 1,2-dioxygenase; MCI, muconate cycloisomerase; PCA-DO, protocatechuate 3,4-dioxygenase; FCS, feruloyl–CoA synthetase; ECH, enoyl–CoA hydratase/aldolase; VDH, vanillin dehydrogenase; HBH, p-hydroxybenzoate hydroxylase; VODM, vanillate O-demethylase: PH, phenol hydroxylase; BDO, benzoate dioxygenase; BDD, benzoate diol dehydrogenase.
Paper: Recent Advances in Microbial Production of cis,cis-Muconic Acid. Sisun Choi, et al. Biomolecules. 2020 Sep;10(9):1238. PMC7564838, F2
Pathway figure: The aromatic compound degradation metabolic pathway in C
